Hydrolase Superfamily (Transporter Classification Database)
===========================================================

This superfamilly includes thioester hydrolases (Families 4.C.3 and 9.B.371) and proteases (8.A.51). These three families appear to be related although only distantly.
4.C.3 - The Acyl-CoA Thioesterase (ACoA-T) Family
8.A.51 - The Dipeptidyl-aminopeptidase-like Protein 6 beta subunit of Kv4 channels (DPP6) Family
9.B.371 - The PaaI Thioesterase (PTE) Family